DNLZ (DNL-type zinc finger)
Signalling relations curated in SPIKE. Organism: Homo sapiens.

- Interacts with: SAT1 (Y2H) [PMID 16169070]